Drug: Meropenem (USP)
KEGG drug D02222
Also called: Meropenem hydrate (JP18); Meropenem trihydrate; Merrem (TN)

[Properties]
Formula: C17H25N3O5S. 3H2O
Exact mass: 437.1832
Mol weight: 437.51

[Efficacy]
Antibacterial, Cell wall biosynthesis inhibitor

[Targets]
penicillin binding protein

[Pathways of the targets]
Peptidoglycan biosynthesis (ko00550)

[Class]
Antibacterial
DG01710  beta-Lactam antibiotic
DG01713  Penicillin skeleton group
DG01458  Carbapenem

[Products]
MEROPENEM (ARMAS PHARMACEUTICALS), MEROPENEM (Amneal Pharmaceuticals LLC), MEROPENEM (BROOKS STERISCIENCE LIMITED), MEROPENEM (BROOKS STERISCIENCE LIMITED), MEROPENEM (BluePoint Laboratories), MEROPENEM (Civica), MEROPENEM (Civica), MEROPENEM (Eugia US LLC), MEROPENEM (Fresenius Kabi USA), MEROPENEM (Fresenius Kabi USA), MEROPENEM (Fresenius Kabi USA), MEROPENEM (Gland Pharma Limited), MEROPENEM (Hikma Pharmaceuticals USA), MEROPENEM (Hospira), MEROPENEM (Hospira), MEROPENEM (Mylan Institutional LLC), MEROPENEM (Qilu Antibiotics Pharmaceutical), MEROPENEM (Sandoz), MEROPENEM (Savior Lifetec Corporation), MEROPENEM (WG Critical Care), MEROPENEM (WG Critical Care), MEROPENEM (Xellia Pharmaceuticals USA LLC)

[Classification]
Anatomical Therapeutic Chemical (ATC) classification > J ANTIINFECTIVES FOR SYSTEMIC USE > J01 ANTIBACTERIALS FOR SYSTEMIC USE > J01D OTHER BETA-LACTAM ANTIBACTERIALS > J01DH Carbapenems > J01DH02 Meropenem
USP drug classification > Antibacterials > Carbapenems > Meropenem
Therapeutic category of drugs in Japan > 6  Agents against pathologic organisms and parasites > 61  Antibiotics > 613  Acting mainly on gram-positive and gram-negative bacteria > 6139  Others
Drug groups > Antibacterial > DG01710  beta-Lactam antibiotic > DG01713  Penicillin skeleton group > DG01458  Carbapenem > DG00591  Meropenem
Drug classes > Antibacterial > DG01458  Carbapenem
Antimicrobials > Antibacterials > Cell wall biosynthesis inhibitor, beta-lactam > Carbapenem
Drugs listed in the Japanese Pharmacopoeia > Chemicals

[Comment]
Therapeutic category: 6139
ATC code: J01DH02
Chemical structure group: DG00591
Product (DG00591): D02222<JP/US>
Product (mixture): D11015<US>

[Cross-references]
CAS: 119478-56-7
PubChem: 7849281
LigandBox: D02222
NIKKAJI: J1.629.048C
